Reaction: (9Z)-octadecenoate + a hydroperoxy polyunsaturated fatty acid = (9S,10R)-epoxy-octadecanoate + Alcohol
Not balanced or not checked.

The same reaction in each source database:
- KEGG: (9Z)-Octadecenoic acid + Lipid hydroperoxide <=> 9,10-Epoxystearate + Alcohol

Names: oleate:lipid-hydroperoxide oxidoreductase (9,10-epoxidising); plant seed peroxygenase
EC numbers: 1.11.2.3 (plant seed peroxygenase)
Source identifiers: KEGG R09462
MetaNetX MNXR112885
